Relations of Homo sapiens SNX29 in Comparative Toxicogenomics Database, through Pathway Commons

SNX29 is affected by (-)-epigallocatechin 3-gallate [PMID 22079256]; 4,4'-sulfonyldiphenol [PMID 31601247]; Aflatoxin B2 alpha [PMID 30157460]; Enterolactone [PMID 19167446]; FR900359 [PMID 37730182]; Lactic Acid [PMID 30851411]; O-methyleugenol [PMID 32234424]; Resveratrol [PMID 23557933]; aflatoxin B1 [PMID 20106945, 21641981, 27153756, 30157460, 32234424]; aristolochic acid A [PMID 33212167]; benzo[a]pyrene [PMID 20064835, 20106945, 21632981, 26238291, 27901495, 30157460 and 1 more]; benzo[a]pyrene diol epoxide I [PMID 26238291]; benzo[e]pyrene [PMID 30157460]; bisphenol A [PMID 29275510, 31601247]; butanal [PMID 26079696]; carcinogenic agent [PMID 22269147]; cisplatin [PMID 27392435, 27594783]; coumarin [PMID 35688186]; coumestrol [PMID 19167446]; fulvestrant [PMID 31601247]; melphalan [PMID 22363485]; methapyrilene [PMID 30157460]; methyl methanesulfonate [PMID 23649840]; mutagen [PMID 22269147]; paracetamol [PMID 29067470, 33387578].
SNX29 is affected by potassium chromate [PMID 22079256]; sodium arsenite [PMID 22714537, 29361514, 34032870]; trichostatin A [PMID 28542535]; urethane [PMID 28818685].